MNXR115046: methylated-DNA--[protein]-cysteine S-methyltransferase

Reaction: a guanine in DNA (MNXM17366) + S-methyl-L-cysteine residue (MNXM728745) = an O6-methylguanine in DNA (MNXM731694) + [Protein]-L-cysteine (MNXM73306)
Not balanced or not checked.
Compounds:
- a guanine in DNA (MNXM17366; metacycM:DNA-Guanines), C10H11N5O10P2*2, charge -2, SMILES [*]OP(=O)([O-])OC[C@H]1O[C@@H](N2C=NC3=C2N=C(N)NC3=O)C[C@@H]1OP(=O)([O-])O[*]
- S-methyl-L-cysteine residue (MNXM728745; chebi:82612), C4H7NOS*2, charge 0, SMILES [*]N[C@@H](CSC)C([*])=O
- an O6-methylguanine in DNA (MNXM731694; metacycM:DNA-6-O-Methyl-Guanines), C11H13N5O10P2*2, charge -2, SMILES [*]OP(=O)([O-])OC[C@H]1O[C@@H](N2C=NC3=C(OC)N=C(N)N=C32)C[C@@H]1OP(=O)([O-])O[*]
- [Protein]-L-cysteine (MNXM73306; keggC:C02743), C4H6N2O2S*2, charge 0, SMILES [*]NC(=O)[C@H](CS)NC([*])=O
EC numbers: 2.1.1.63 (methylated-DNA--[protein]-cysteine S-methyltransferase)

The same reaction in each source database:
- MetaCyc 2.1.1.63-RXN: an O6-methylguanine in DNA + a [protein]-L-cysteine => a guanine in DNA + a [protein]-S-methyl-L-cysteine
